Pathway: heme A biosynthesis
Organism: Rhizobium johnstonii (strain DSM 114642 / LMG 32736 / 3841) (Rhizobium leguminosarum bv. viciae)

Class: Porphyrin-containing compound metabolism

Sub-pathway: heme A from heme O
Step 1 of 1: Heme A synthase, gene ctaA (RL1666), UniProt Q1MIP9, EC 1.17.99.9
  Fe(II)-heme o + 2 A + H2O => Fe(II)-heme a + 2 AH2 [RHEA:63388]
  Cofactors: heme b
  Location: Cell membrane; Multi-pass membrane protein
  Evidence for the pathway: by sequence model
